# COA6
Organism: Homo sapiens
Identifier: Q5JTJ3
Protein name: Cytochrome c oxidase assembly factor 6 homolog

Regulation collected from pathway and interaction resources:
- E2F4 (Transcription factor E2F4) regulates transcription of COA6 [HTRIdb; PMID 17531812]

Intercellular roles and location: intracellular